MNXR195952: R06678

Reaction: dihydro-nogalonic acid methyl ester (MNXM11367) = NAME (MNXM1370099)
Not balanced or not checked.
Compounds:
- dihydro-nogalonic acid methyl ester (MNXM11367; chebi:31486), C21H18O8, charge 0, SMILES COC(=O)CC1=CC2=C(C(=O)C3=C(O)C=CC=C3C2=O)C(O)=C1C(=O)CC(C)O
- NAME (MNXM1370099; seedM:cpd13429), C21H15O8, charge -1, SMILES COC(=O)CC1=CC2=C(C(=O)C3=C(O)C=CC=C3C2=O)C(O)=C1C([O-])=CC(C)=O

The same reaction in each source database:
- ModelSEED rxn07142 (R06678): 2 H+ + NAME = Dihydro-NAME
